zurletrectinib
Type: synthetic organic, approved drug

Targets:
neurotrophic receptor tyrosine kinase 1 [NTRK1] (inhibitor, inhibition; pIC50 9.1; human; PMID 38902532)
neurotrophic receptor tyrosine kinase 1 [NTRK1] (inhibitor, inhibition; pIC50 9.6; human)
neurotrophic receptor tyrosine kinase 2 [NTRK2] (inhibitor, inhibition; pIC50 9.8; human; PMID 38902532)
neurotrophic receptor tyrosine kinase 3 [NTRK3] (inhibitor, inhibition; pIC50 9.7; human; PMID 38902532)